Regulon: PyrR regulon
Organism: Corynebacterium aurimucosum ATCC 700975
Source: RegPrecise 3
Regulator type: RNA regulatory element
Size: 6 genes in 1 operons
Method: comparative genomics reconstruction; positions are relative to the first gene's start codon
Biological process: Pyrimidine metabolism
Effector: PyrR
Regulator family: RF00515
Regulog: PyrR - Corynebacteriaceae

Regulated operons:
Operon pyrR-pyrB-pyrC-carA-carB-pyrF
  Element: CATCCTTTAAAGACC... at -43 (score 20.5)
  pyrR (cauri_1175): Uracil phosphoribosyltransferase (EC 2.4.2.9) / Pyrimidine operon regulatory protein PyrR
  pyrB (cauri_1176): Aspartate carbamoyltransferase (EC 2.1.3.2)
  pyrC (cauri_1177): Dihydroorotase (EC 3.5.2.3)
  carA (cauri_1178): Carbamoyl-phosphate synthase small chain (EC 6.3.5.5)
  carB (cauri_1179): Carbamoyl-phosphate synthase large chain (EC 6.3.5.5)
  pyrF (cauri_1180): Orotidine 5'-phosphate decarboxylase (EC 4.1.1.23)
